AACS, acetoacetyl-CoA synthetase (Macaca mulatta)

Lipid-related gene in the LIPID MAPS Proteome Database (LMP013659). Gene ID 707015. UniProt F6TYN0.

Alternate names: acetoacetyl-CoA synthetase;
Map Location: chromosome:11
KEGG pathways: Butanoate metabolism
GO function: acetoacetate-CoA ligase activity (IEA)
GO process: lipid metabolic process (IEA)
Domains: AMP-binding, conserved site; AMP-dependent synthetase/ligase; Acetoacetyl-CoA synthase